Pathway figure: Regulatory function of oncogenic and tumor suppressor long non-coding RNAs in Wnt/Beta-catenin signaling pathway in the pathogenesis of esophageal cancer
Paper: Current advances in the functional role of long non-coding RNAs in the oncogenesis and metastasis of esophageal squamous cell carcinoma: a narrative review. Haitao Wei, et al. Transl Cancer Res. 2025 Mar 27;14(3). PMC11985188, F3
Text mining of the figure suggests these Homo sapiens genes: FOXP4, HOTAIR, CCAT2, BANCR, CTNNB1, ZEB2, MMP2, VEGFA, ICAM1

Caption: The regulatory function of oncogenic and tumor suppressor long non-coding RNAs in Wnt/β-catenin signaling pathway in the pathogenesis of esophageal cancer. EMT, epithelial-mesenchymal transition; ESCC, esophageal squamous cell carcinoma; EXoN1, exonuclease 1; FOXP4, forkhead box p4; ICAM-1, intercellular adhesion molecule-1; MMP2, matrix metalloproteinase 2; MLL2, mixed lineage leukemia 2; P, phosphorylation; SNAI1, Snail family zinc finger 1; VEGF-A, vascular endothelial growth factor A; WIF-1, WNT inhibitory factor 1; WISP1, WNT1 inducible signaling pathway protein 1; ZEB2, Zinc finger e-box binding homeobox 2
